MNXR206005: reaction in the MetaNetX namespace

Reaction: D-glucuronate (MNXM1105765) + EXP 3174 (MNXM1108320) + 3 H(+) (MNXM1) = Losartan-M4 (glucuronide derivative) (MNXM744777) + H2O (WATER)
Mass and charge balanced.
Compounds:
- D-glucuronate (MNXM1105765; chebi:58720), C6H9O7, charge -1, SMILES O=C([O-])[C@H]1OC(O)[C@H](O)[C@@H](O)[C@@H]1O
- EXP 3174 (MNXM1108320; seedM:cpd11224), C22H19ClN6O2, charge -2, SMILES CCCCC1=NC(Cl)=C(C(=O)[O-])N1CC1=CC=C(C2=CC=CC=C2C2=NN=N[N-]2)C=C1
- H(+) (MNXM1; mnx:PROTON), H, charge 1, SMILES [H+]
- Losartan-M4 (glucuronide derivative) (MNXM744777; biggM:lstnm4), C28H29ClN6O8, charge 0, SMILES CCCCC1=NC(Cl)=C(C(=O)O)N1CC1=CC=C(C2=CC=CC=C2C2=NN(C3OC(C(=O)O)C(O)C(O)C3O)N=N2)C=C1
- H2O (WATER; mnx:WATER), H2O, charge 0, SMILES [H]O[H]

The same reaction in each source database:
- VMH LSTNM4_GLCAASE: Water + Losartan-M4 (glucuronide derivative) => h + D-glucuronate + Losartan-E3174/ losartan-M6
- VMH LSTNM4_GLCAASEe: Water + Losartan-M4 (glucuronide derivative) => D-glucuronate + h + Losartan-E3174/ losartan-M6
- VMH LSTNM4_GLCAASEepp: Water + Losartan-M4 (glucuronide derivative) => D-glucuronate + h + Losartan-E3174/ losartan-M6
